CALHM3: pathway-derived functional interactions
Reactome functional interaction network. Organism: Homo sapiens.

- CALHM3 is functionally linked, without direction, to [same complex] CALHM1.